Curated chemical-gene interactions, Comparative Toxicogenomics Database (part 2 of 2)
Organism: Homo sapiens

- UHRF2, UMPS, UNC45A, UPF1, UPF2, UPP1, UQCC1, UQCR10, UQCRB, UQCRC1, UQCRC2, UQCRFS1, UQCRH, UQCRQ, URB1, URM1, UROD, USO1, USP10, USP11, USP14, USP15, USP19, USP24, USP28, USP34, USP39, USP4, USP47, USP48, USP5, USP7, USP9X, UTP14A, UTP18, UTP4, UTP6, UTRN, UXS1, VAC14, VAMP2, VAMP3, VAMP7, VAMP8, VANGL1, VAPA, VAPB, VASP, VAT1, VAV2, VBP1, VCAN, VCL, VCP, VDAC1, VDAC2, VDAC3, VHL, VIM, VIPAS39, VIRMA, VKORC1, VKORC1L1, VMA21, VMP1, VPS11, VPS13C, VPS16, VPS18, VPS25, VPS26A, VPS26C, VPS28, VPS29, VPS33A, VPS33B, VPS35, VPS35L, VPS36, VPS37A, VPS37B, VPS39, VPS45, VPS4A, VPS4B, VPS51, VPS52, VRTN, VSNL1, VSTM2B, VTA1, VTI1B, VWA3B, VWA8, WAC, WAPL, WARS1, WASF1, WASF2, WASHC2A, WASHC3, WASHC4, WASHC5, WASL, WBP11, WBP2, WDFY1, WDFY3, WDHD1, WDR1, WDR11, WDR12, WDR13, WDR18, WDR26, WDR3, WDR33, WDR36, WDR43, WDR44, WDR45B, WDR5, WDR54, WDR55, WDR6, WDR70, WDR73, WDR74, WDR75, WDR77, WDR82, WDR91, WFS1, WIPF1, WIPF2, WIZ, WNK1, WRNIP1, WWTR1, XAB2, XPNPEP1, XPO1, XPO4, XPO5, XPO6, XPO7, XPOT, XPR1, XRCC1, XRCC4 (PMID 32959892)
- XRCC5, XRCC6, XRN1, XRN2, YAP1, YARS1, YARS2, YBX1, YBX3, YES1, YIF1B, YIPF3, YIPF4, YIPF5, YIPF6, YJU2, YKT6, YLPM1, YME1L1, YRDC, YTHDC1, YTHDC2, YTHDF2, YTHDF3, YWHAB, YWHAE, YWHAG, YWHAH, YWHAQ, YWHAZ, TSLIG1, ZC3H11A, ZC3H13, ZC3H14, ZC3H15, ZC3H4, ZC3H7B, ZC3HAV1, ZC3HAV1L, ZC3HC1, ZCCHC3, ZCCHC8, ZDHHC17, ZER1, ZFC3H1, ZFP36L1, ZFPL1, ZFR, ZFYVE16, ZMPSTE24, ZMYND8, ZNF207, ZNF326, ZNF346, ZNF503, ZNF503-AS2, ZNF598, ZNF638, ZNF787, ZNF83, ZNRD2, ZPR1, ZRANB2, ZW10, ZWILCH, ZYX, ZZEF1 (PMID 32959892)
- BCL2, HK2, JAK2 (PMID 34904774)
- CAMP, CXCL8, TLR2 (PMID 28653460)
- NANOG, POU5F1, SOX2 (PMID 29257278)
- CCN2, COL1A1 (PMID 33955514)
- NQO1 (PMID 22021338)

The compound results in increased expression of protein:
- ANKHD1, ANKS1B, ATL2, BCKDK, BET1L, BMP2K, C10orf90, C1orf56, CALB1, COX7A2L, CRYZL1, CTSZ, CYP51A1, DCD, DEF8, DHCR24, ECM1, EIF4EBP1, EXOSC5, FAM241B, FAM91A1, FAR1, FLAD1, GOPC, GRAMD1C, GRN, GUCY2D, H2AC10P, H3-7, H4C8, HMOX1, IL38, KCNH4, KMT2B, LIMD1, LPCAT3, LSR, MACROH2A2, MANBA, MRPL22, MRPS30, NCF2, NCK1, NDUFS7, NLRP2, NXPE4, OBSCN, ODR4, ORMDL2, PARN, PCDHGA10, PIK3R1, POLR2H, POU2F3, PRUNE1, RP2, RPL18P4, RPL3, SERINC1, SLC17A7, SLC2A8, SMARCAL1, SMG6, SPAG7, SPTBN2, STARD7, TIMM23, TK2, TM4SF1, TMA16, TRADD, TUBGCP4, UBE2A, UBE2H, WDR81 (PMID 32959892)
- BAX, CDKN1A, CDKN1B (PMID 28811376)
- CRP (PMID 8555762)
- HSPA5 (PMID 30738135)

The compound results in decreased expression of mRNA:
- CAMP, CXCL8, TLR4, TNF (PMID 28653460)
- ACTA2, CCN2, COL1A1 (PMID 33955514)
- HDAC5, PROK2, PTAFR (PMID 34090504)
- NANOG, POU5F1, SOX2 (PMID 29257278)
- ACACA, PPARA (PMID 30738135)
- NQO1 (PMID 22021338)

The compound results in increased expression of mRNA:
- ATF4, ATF5, DDIT3, EDEM1, HSPA9, LONP1 (PMID 28942281)
- EGR3, GREB1, MYBL1, RET, SGK1 (PMID 33405908)
- NR1H4 (PMID 30738135)

The compound affects the expression of protein:
- CAP1, PKM, PLS3, TKT, TPM4, UGP2, WDR7 (PMID 32959892)

The compound results in decreased activity of protein:
- ABCB1, ABCC1 (PMID 25865432)
- CYP2D6, CYP3A4 (PMID 11124226)
- CYP2C9 (PMID 18420780)

The compound results in decreased phosphorylation of protein:
- STAT3, STAT5A (PMID 34904774)
- SMAD3 (PMID 33955514)

The compound results in increased expression of:
- CDH1, ESR1 (PMID 26078298)

The compound binds to protein:
- ABCB1 (PMID 8917702)

The compound affects the activity of protein mutant form:
- GLRA1 (PMID 27958714)

The compound results in increased activity of protein mutant form:
- GLRA1 (PMID 25231486)

The compound affects the localization of protein:
- KPNA2 (PMID 34696514)

The compound results in increased expression of protein modified form:
- PARP1 (PMID 28811376)

Interactions in context:
- ABCB1 gene polymorphism affects the abundance of the compound (PMID 20595473)
- ABCB1 gene polymorphism affects the susceptibility to the compound (PMID 20630055)
- ABCB1 protein results in increased transport of the compound (PMID 21321059)
- the compound inhibits the reaction [ABCB1 protein results in increased export of Doxorubicin] (PMID 8917702)
- the compound inhibits the reaction [ABCB1 protein results in increased transport of bisbenzimide ethoxide trihydrochloride] (PMID 25865432)
- spinosad inhibits the reaction [ABCB1 protein results in increased transport of the compound] (PMID 21321059)
- the compound inhibits the reaction [ABCC1 protein results in increased transport of bisbenzimide ethoxide trihydrochloride] (PMID 25865432)
- the compound inhibits the reaction [Palmitic Acid results in decreased phosphorylation of ACACA protein] (PMID 30738135)
- [the compound co-treated with Albendazole] results in increased expression of ADCY7 mRNA (PMID 16861626)
- [the compound co-treated with Albendazole] results in decreased expression of ARL4C mRNA (PMID 16861626)
- [the compound co-treated with Albendazole] results in increased expression of BAG3 mRNA (PMID 16861626)
- Glutathione inhibits the reaction [the compound results in increased expression of BAX protein] (PMID 34904774)
- the compound inhibits the reaction [geranylgeranic acid results in increased expression of BBC3 mRNA] (PMID 24658405)
- Glutathione inhibits the reaction [the compound results in decreased expression of BCL2 protein] (PMID 34904774)
- [the compound co-treated with Albendazole] results in increased expression of CCL3 protein (PMID 16861626)
- [the compound co-treated with Albendazole] results in decreased expression of CCR7 mRNA (PMID 16861626)
- [the compound co-treated with Albendazole] results in increased expression of CCT3 mRNA (PMID 16861626)
- the compound inhibits the reaction [Palmitic Acid results in increased expression of CPT1A mRNA] (PMID 30738135)
- [the compound co-treated with Albendazole] results in decreased expression of CTSL mRNA (PMID 16861626)
- [the compound co-treated with Albendazole] results in increased expression of CXCL8 protein (PMID 16861626)
- the compound promotes the reaction [Palmitic Acid results in increased expression of DDIT3 protein] (PMID 30738135)
- [the compound co-treated with Albendazole] results in increased expression of DNAJB1 mRNA (PMID 16861626)
- [the compound co-treated with Albendazole] results in increased expression of DPYSL2 mRNA (PMID 16861626)
- the compound inhibits the reaction [EDN1 protein results in increased expression of NPPB mRNA] (PMID 28942281)
- the compound inhibits the reaction [EDN1 protein results in increased expression of NPPB protein] (PMID 28942281)
- ESR1 protein affects the reaction [the compound results in increased expression of EGR3 mRNA] (PMID 33405908)
- ESR1 protein affects the reaction [the compound results in increased expression of GREB1 mRNA] (PMID 33405908)
- ESR1 protein affects the reaction [the compound results in increased expression of MYBL1 mRNA] (PMID 33405908)
- ESR1 protein affects the reaction [the compound results in increased expression of RET mRNA] (PMID 33405908)
- ESR1 protein affects the reaction [the compound results in increased expression of SGK1 mRNA] (PMID 33405908)
- [the compound co-treated with Albendazole] results in increased expression of GEM mRNA (PMID 16861626)
- the compound affects the reaction [Glycine affects the activity of GLRA1 protein mutant form] (PMID 27958714)
- [the compound co-treated with Albendazole] results in decreased expression of GPR183 mRNA (PMID 16861626)
- AZD 1480 inhibits the reaction [SLC2A4 protein inhibits the reaction [the compound results in decreased expression of HK2 protein]] (PMID 34904774)
- Glutathione inhibits the reaction [the compound results in decreased expression of HK2 protein] (PMID 34904774)
- SLC2A4 protein inhibits the reaction [the compound results in decreased expression of HK2 protein] (PMID 34904774)
- [the compound co-treated with Albendazole] results in increased expression of HSP90AA1 mRNA (PMID 16861626)
- [the compound co-treated with Albendazole] results in increased expression of HSP90AB1 mRNA (PMID 16861626)
- [the compound co-treated with Albendazole] results in increased expression of HSPA4 mRNA (PMID 16861626)
- [the compound co-treated with Albendazole] results in increased expression of HSPA8 mRNA (PMID 16861626)
- [the compound co-treated with Albendazole] results in increased expression of HSPD1 mRNA (PMID 16861626)
- [the compound co-treated with Albendazole] results in increased expression of HSPE1 mRNA (PMID 16861626)
- [the compound co-treated with Albendazole] results in increased expression of HSPH1 mRNA (PMID 16861626)
- [the compound co-treated with Albendazole] results in increased expression of IL10 protein (PMID 16861626)
- [the compound co-treated with Albendazole] results in increased expression of IL1A protein (PMID 16861626)
- [the compound co-treated with Albendazole] results in increased expression of IL1R1 mRNA (PMID 16861626)
- AZD 1480 inhibits the reaction [SLC2A4 protein inhibits the reaction [the compound results in decreased expression of JAK2 protein]] (PMID 34904774)
- SLC2A4 protein inhibits the reaction [the compound results in decreased expression of JAK2 protein] (PMID 34904774)
- [the compound co-treated with Atorvastatin] affects the localization of KPNA2 protein (PMID 34696514)
- the compound inhibits the reaction [KPNA4 protein binds to Adenovirus E1 Proteins] (PMID 32641484)
- the compound inhibits the reaction [Poly I-C results in increased expression of KPNA7 mRNA] (PMID 34696514)
- 3-methyladenine inhibits the reaction [the compound results in increased expression of and results in increased lipidation of MAP1LC3B protein] (PMID 34904774)
- AZD 1480 inhibits the reaction [SLC2A4 protein inhibits the reaction [the compound results in increased expression of and results in increased lipidation of MAP1LC3B protein]] (PMID 34904774)
- Glutathione inhibits the reaction [the compound results in increased expression of and results in increased lipidation of MAP1LC3B protein] (PMID 34904774)
- the compound results in increased expression of and results in increased lipidation of MAP1LC3B protein (PMID 34904774)
- SLC2A4 protein inhibits the reaction [the compound results in increased expression of and results in increased lipidation of MAP1LC3B protein] (PMID 34904774)
- [the compound co-treated with Albendazole] results in decreased expression of MAP3K8 mRNA (PMID 16861626)
- the compound inhibits the reaction [MXD1 protein binds to SIN3A protein] (PMID 26078298)
- the compound inhibits the reaction [Chenodeoxycholic Acid promotes the reaction [NCOA2 protein modified form binds to NR1H4 protein]] (PMID 27773686)
- [the compound co-treated with Atorvastatin] inhibits the reaction [Poly I-C results in increased expression of NFKB1 mRNA] (PMID 34696514)
- the compound inhibits the reaction [Poly I-C results in increased expression of NFKB1 mRNA] (PMID 34696514)
- the compound promotes the reaction [Adenosine Triphosphate results in increased activity of P2RX4 protein] (PMID 30545933)
- AZD 1480 inhibits the reaction [SLC2A4 protein inhibits the reaction [the compound results in decreased expression of PFKM protein]] (PMID 34904774)
- Glutathione inhibits the reaction [the compound results in decreased expression of PFKM protein] (PMID 34904774)
- SLC2A4 protein inhibits the reaction [the compound results in decreased expression of PFKM protein] (PMID 34904774)
- the compound inhibits the reaction [Palmitic Acid results in increased expression of PPARA mRNA] (PMID 30738135)
- [the compound co-treated with Albendazole] results in decreased expression of PPID mRNA (PMID 16861626)
- [the compound co-treated with Albendazole] results in decreased expression of PPIF mRNA (PMID 16861626)
- [the compound co-treated with Albendazole] results in increased expression of PTGES3 mRNA (PMID 16861626)
- [Poly I-C co-treated with the compound] results in decreased expression of RAC1 mRNA (PMID 34696514)
- [Poly I-C co-treated with Atorvastatin co-treated with the compound] results in increased expression of RHOA mRNA (PMID 34696514)
- [the compound co-treated with Albendazole] results in increased expression of SKAP2 mRNA (PMID 16861626)
- AZD 1480 inhibits the reaction [SLC2A4 protein inhibits the reaction [the compound results in decreased expression of SQSTM1 protein]] (PMID 34904774)
- AZD 1480 inhibits the reaction [SLC2A4 protein inhibits the reaction [the compound results in decreased phosphorylation of STAT3 protein]] (PMID 34904774)
- AZD 1480 inhibits the reaction [SLC2A4 protein inhibits the reaction [the compound results in decreased phosphorylation of STAT5 protein]] (PMID 34904774)
- the compound results in decreased expression of and affects the localization of SLC2A4 protein (PMID 34904774)
- SLC2A4 protein inhibits the reaction [the compound results in decreased expression of SQSTM1 protein] (PMID 34904774)
- SLC2A4 protein inhibits the reaction [the compound results in decreased phosphorylation of STAT3 protein] (PMID 34904774)
- SLC2A4 protein inhibits the reaction [the compound results in decreased phosphorylation of STAT5 protein] (PMID 34904774)
- [the compound co-treated with Albendazole] results in decreased expression of SPHK1 mRNA (PMID 16861626)
- 3-methyladenine inhibits the reaction [the compound results in decreased expression of SQSTM1 protein] (PMID 34904774)
- Glutathione inhibits the reaction [the compound results in decreased expression of SQSTM1 protein] (PMID 34904774)
- [the compound co-treated with Albendazole] results in increased expression of ST13 mRNA (PMID 16861626)
- [the compound co-treated with Albendazole] results in increased expression of TCP1 mRNA (PMID 16861626)
- [the compound co-treated with Albendazole] results in decreased expression of TGIF1 mRNA (PMID 16861626)
- the compound inhibits the reaction [geranylgeranic acid affects the localization of TP53 protein mutant form] (PMID 24658405)
- [the compound co-treated with Albendazole] results in decreased expression of TSC22D1 mRNA (PMID 16861626)

Effects on cell and tissue processes:
- the compound results in increased apoptotic process, in Bone and Bones, Cell Line, Tumor (PMID 36503300)
- the compound affects ATP metabolic process, in Bone and Bones, Cell Line, Tumor (PMID 36503300)
- [the compound affects ATP metabolic process] which results in decreased abundance of Adenosine Triphosphate, in Bone and Bones, Cell Line, Tumor (PMID 36503300)
- the compound results in increased ATP metabolic process, in Neuroglia, Cell Line, Tumor (PMID 34904774)
- [the compound results in increased ATP metabolic process] which results in decreased abundance of Adenosine Triphosphate, in Neuroglia, Cell Line, Tumor (PMID 34904774)
- the compound analog results in increased cell death, in MCF-7 Cells (PMID 22560901)
- the compound promotes the reaction [Doxorubicin results in decreased cell growth], in Bone and Bones, Cell Line, Tumor (PMID 36503300)
- the compound results in decreased cell growth, in Breast, Cell Line, Tumor (PMID 29257278)
- the compound results in decreased cell growth, in Bone and Bones, Cell Line, Tumor (PMID 36503300)
- the compound results in decreased cell migration, in Bone and Bones, Cell Line, Tumor (PMID 36503300)
- benzyloxycarbonylvalyl-alanyl-aspartyl fluoromethyl ketone inhibits the reaction [the compound results in decreased cell population proliferation], in Bone and Bones, Cell Line, Tumor (PMID 36503300)
- the compound results in decreased cell population proliferation, in MCF-7 Cells (PMID 22560901)
- the compound results in decreased cell population proliferation, in Bone and Bones, Cell Line, Tumor (PMID 36503300)
- the compound promotes the reaction [Doxorubicin results in decreased cellular metabolic process], in Bone and Bones, Cell Line, Tumor (PMID 36503300)
- the compound results in decreased cellular metabolic process, in Bone and Bones, Cell Line, Tumor (PMID 36503300)
- [Paclitaxel results in increased cellular response to xenobiotic stimulus] which results in increased susceptibility to the compound, in Ovary, Epithelial Cells, Cell Line, Tumor (PMID 28811376)
- the compound results in increased DNA modification, in Bone and Bones, Cell Line, Tumor (PMID 36503300)
- [the compound results in increased DNA modification] which results in increased abundance of 8-Hydroxy-2'-Deoxyguanosine, in Bone and Bones, Cell Line, Tumor (PMID 36503300)
- the compound results in decreased early viral transcription, in A549 Cells (PMID 32641484)
- the compound results in decreased glutathione transferase activity, in Erythrocytes (PMID 30091233)
- [tribendimidine co-treated with the compound] affects host-mediated regulation of intestinal microbiota composition, in Feces (PMID 30007544)
- the compound affects hydrogen peroxide metabolic process, in Bone and Bones, Cell Line, Tumor (PMID 36503300)
- [the compound affects hydrogen peroxide metabolic process] which results in increased abundance of Hydrogen Peroxide, in Bone and Bones, Cell Line, Tumor (PMID 36503300)
- the compound results in decreased intracellular transport of viral protein in host cell, in Fibroblasts, Cell Line, Tumor (PMID 32641484)
- [the compound results in decreased intracellular transport of viral protein in host cell] which results in decreased NLS-bearing protein import into nucleus, in Fibroblasts, Cell Line, Tumor (PMID 32641484)
- the compound results in increased lipid oxidation, in Bone and Bones, Cell Line, Tumor (PMID 36503300)
- [the compound results in increased lipid oxidation] which results in increased abundance of Malondialdehyde, in Bone and Bones, Cell Line, Tumor (PMID 36503300)
- the compound results in decreased NADH dehydrogenase (ubiquinone) activity, in Bone and Bones, Cell Line, Tumor, Mitochondria (PMID 36503300)
- the compound results in increased negative regulation of cell growth involved in cardiac muscle cell development, in Induced Pluripotent Stem Cells, Myocytes, Cardiac, Cells, Cultured (PMID 28942281)
- the compound promotes the reaction [Paclitaxel results in increased negative regulation of cell population proliferation], in Ovary, Epithelial Cells, Cell Line, Tumor (PMID 28811376)
- the compound results in increased negative regulation of cell population proliferation, in Ovary, Epithelial Cells, Cell Line, Tumor (PMID 28811376)
- the compound results in increased negative regulation of cell population proliferation, in Neuroglia, Cell Line, Tumor (PMID 34904774)
- the compound results in increased negative regulation of cell population proliferation, in Cicatrix, Hypertrophic, Fibroblasts (PMID 33955514)
- KPNB1 protein promotes the reaction [the compound results in increased negative regulation of cell population proliferation], in Ovary, Epithelial Cells, Cell Line, Tumor (PMID 28811376)
- [Paclitaxel results in increased susceptibility to the compound] which results in increased negative regulation of cell population proliferation, in Ovary, Epithelial Cells, Cell Line, Tumor (PMID 28811376)
- the compound results in increased negative regulation of glycolytic process, in Neuroglia, Cell Line, Tumor (PMID 34904774)
- SLC2A4 protein inhibits the reaction [the compound results in increased negative regulation of glycolytic process], in Neuroglia, Cell Line, Tumor (PMID 34904774)
- [the compound results in increased activity of GLRA1 protein mutant form] which results in increased negative regulation of neuronal action potential, in Hippocampus (PMID 25231486)
- the compound results in increased negative regulation of protein localization to plasma membrane, in Neuroglia, Cell Line, Tumor (PMID 34904774)
- [the compound results in increased negative regulation of protein localization to plasma membrane] which affects the localization of SLC2A4 protein, in Neuroglia, Cell Line, Tumor (PMID 34904774)
- the compound results in increased negative regulation of viral genome replication, in A549 Cells (PMID 32641484)
- [the compound results in increased suppression of viral release by host] which results in increased negative regulation of viral process, in HEK293 Cells (PMID 32641484)
- the compound results in increased negative regulation of viral translation, in A549 Cells (PMID 32641484)
- the compound results in increased positive regulation of apoptotic process, in Ovary, Epithelial Cells, Cell Line, Tumor (PMID 28811376)
- [the compound results in increased susceptibility to Paclitaxel] which results in increased positive regulation of apoptotic process, in Ovary, Epithelial Cells, Cell Line, Tumor (PMID 28811376)
- [Paclitaxel results in increased susceptibility to the compound] which results in increased positive regulation of apoptotic process, in Ovary, Epithelial Cells, Cell Line, Tumor (PMID 28811376)
- Glutathione inhibits the reaction [the compound results in increased positive regulation of autophagic cell death], in Neuroglia, Cell Line, Tumor (PMID 34904774)
- the compound results in increased positive regulation of autophagic cell death, in Neuroglia, Cell Line, Tumor (PMID 34904774)
- SLC2A4 protein inhibits the reaction [the compound results in increased positive regulation of autophagic cell death], in Neuroglia, Cell Line, Tumor (PMID 34904774)
- the compound results in increased positive regulation of cytolysis, in Neuroglia, Cell Line, Tumor (PMID 34904774)
- the compound results in increased positive regulation of glucose import, in Neuroglia, Cell Line, Tumor (PMID 34904774)
- [[Albendazole co-treated with the compound co-treated with Diethylcarbamazine] results in increased secretion of Antigens] which results in increased positive regulation of inflammatory response to antigenic stimulus, in Blood (PMID 31557154)
- [[Albendazole co-treated with the compound] results in increased secretion of Antigens] which results in increased positive regulation of inflammatory response to antigenic stimulus, in Blood (PMID 31557154)
- the compound results in decreased positive regulation of protein import into nucleus, in Lung, Cell Line, Tumor (PMID 26378792)
- the compound results in decreased positive regulation of protein import into nucleus, in Neuroglia, Cell Line, Tumor (PMID 26378792)
- [the compound results in decreased positive regulation of protein import into nucleus] which affects the localization of BECN1 protein, in Lung, Cell Line, Tumor (PMID 26378792)
- [the compound results in decreased positive regulation of protein import into nucleus] which affects the localization of BECN1 protein, in Neuroglia, Cell Line, Tumor (PMID 26378792)
- [the compound results in decreased positive regulation of protein import into nucleus] which affects the localization of MAP1LC3A protein, in Lung, Cell Line, Tumor (PMID 26378792)
- [the compound results in decreased positive regulation of protein import into nucleus] which affects the localization of MAP1LC3A protein, in Neuroglia, Cell Line, Tumor (PMID 26378792)
- [the compound results in decreased positive regulation of protein import into nucleus] which affects the localization of MAP1LC3B protein, in Lung, Cell Line, Tumor (PMID 26378792)
- [the compound results in decreased positive regulation of protein import into nucleus] which affects the localization of MAP1LC3C protein, in Lung, Cell Line, Tumor (PMID 26378792)
- [the compound results in decreased positive regulation of protein import into nucleus] which affects the localization of MAP1LC3C protein, in Neuroglia, Cell Line, Tumor (PMID 26378792)
- the compound inhibits the reaction [SLC2A4 protein results in increased positive regulation of receptor signaling pathway via JAK-STAT], in Neuroglia, Cell Line, Tumor (PMID 34904774)
- [the compound results in increased reactive oxygen species metabolic process] which results in increased protein oxidation, in Bone and Bones, Cell Line, Tumor (PMID 36503300)
- the compound results in increased pyruvate metabolic process, in Neuroglia, Cell Line, Tumor (PMID 34904774)
- [the compound results in increased pyruvate metabolic process] which results in decreased abundance of Pyruvic Acid, in Neuroglia, Cell Line, Tumor (PMID 34904774)
- the compound results in increased reactive oxygen species metabolic process, in Bone and Bones, Cell Line, Tumor (PMID 36503300)
- [the compound results in increased reactive oxygen species metabolic process] which results in increased abundance of 8-Hydroxy-2'-Deoxyguanosine, in Bone and Bones, Cell Line, Tumor (PMID 36503300)
- [the compound results in increased reactive oxygen species metabolic process] which results in increased abundance of Hydrogen Peroxide, in Bone and Bones, Cell Line, Tumor, Intracellular Space (PMID 36503300)
- [the compound results in increased reactive oxygen species metabolic process] which results in increased abundance of Malondialdehyde, in Bone and Bones, Cell Line, Tumor (PMID 36503300)
- [the compound results in increased reactive oxygen species metabolic process] which results in increased abundance of Reactive Oxygen Species, in Bone and Bones, Cell Line, Tumor, Intracellular Space (PMID 36503300)
- [the compound results in increased reactive oxygen species metabolic process] which results in increased abundance of Superoxides, in Bone and Bones, Cell Line, Tumor, Mitochondria (PMID 36503300)
- the compound promotes the reaction [Paclitaxel results in increased regulation of cell cycle], in Ovary, Epithelial Cells, Cell Line, Tumor (PMID 28811376)
- the compound results in increased regulation of cell cycle, in Ovary, Epithelial Cells, Cell Line, Tumor (PMID 28811376)
- [Paclitaxel results in increased susceptibility to the compound] which results in increased regulation of cell cycle, in Ovary, Epithelial Cells, Cell Line, Tumor (PMID 28811376)
- the compound affects regulation of mitochondrial membrane potential, in Bone and Bones, Cell Line, Tumor, Mitochondria (PMID 36503300)
- the compound results in increased response to antineoplastic agent, in Mammary Glands, Human, Cell Line, Tumor (PMID 26078298)
- the compound results in increased response to antineoplastic agent, in Ovary, Epithelial Cells, Cell Line, Tumor (PMID 28811376)
- [the compound results in increased response to antineoplastic agent] which results in increased susceptibility to Paclitaxel, in Ovary, Epithelial Cells, Cell Line, Tumor (PMID 28811376)
- [the compound results in increased response to antineoplastic agent] which results in increased susceptibility to Tamoxifen, in Mammary Glands, Human, Cell Line, Tumor (PMID 26078298)
- the compound affects superoxide metabolic process, in Bone and Bones, Cell Line, Tumor (PMID 36503300)
- [the compound affects superoxide metabolic process] which results in increased abundance of Superoxides, in Bone and Bones, Cell Line, Tumor, Mitochondria (PMID 36503300)
- the compound results in increased suppression of viral release by host, in A549 Cells (PMID 32641484)
- the compound inhibits the reaction [Palmitic Acid results in increased triglyceride biosynthetic process], in Hep G2 Cells (PMID 30738135)
- the compound results in decreased triglyceride biosynthetic process, in Hep G2 Cells (PMID 30738135)
- [Palmitic Acid co-treated with the compound] results in decreased triglyceride biosynthetic process, in Hep G2 Cells (PMID 30738135)

Compound: Ivermectin (MeSH D007559)
